Cmklr2
Organism: Mus musculus
Protein name: Chemerin-like receptor 2

Ligands in cell-cell communication lists:
- Rarres2 (Retinoic acid receptor responder protein 2): listed by Cain 2020, CellChatDB v2, ConnectomeDB2025, Ding 2016, Skelly 2018; CHEMERIN signalling; secreted signaling; inferred from the human pair; PMID 24671882, 18165312, 27716822, 34241650
- Tafa1 (Chemokine-like protein TAFA-1): listed by ConnectomeDB2025, OmniPath ligrecextra; PMID 29799787
- A0A0N4SVV4: listed by OmniPath ligrecextra; stimulation; PMID 18165312, 23396314, 24671882